Regulon: NikR regulon
Organism: Shewanella pealeana ATCC 700345
Source: RegPrecise 3
Regulator type: Transcription factor
Regulation mode: repressor
Size: 7 genes in 3 operons
Method: comparative genomics reconstruction; positions are relative to the first gene's start codon
Biological process: Nickel homeostasis
Effector: Nickel ion, (Ni2+)
Regulator family: NikR
Regulator locus tag: Spea_3645
Regulog: NikR - Shewanellaceae

Regulated operons:
- omp_Ni. Site: GTAATACTTTTTTAAAATTCGTCATAC at -96 (score 7.1). Genes: omp_Ni (Spea_1138): Predicted outer membrane nickel transporter, TonB-dependent family.
- nikR. Site: GTAATACTATTTTTAGAATCGTCACAC at -164 (score 7.1). Genes: nikR (Spea_3645): Nickel responsive regulator NikR, CopG family.
- nikA-nikB-nikC-nikD-nikE. Site: GTGTGACGATTCTAAAAATAGTATTAC at -49 (score 7.1). Genes: nikA (Spea_3644): Nickel ABC transporter, periplasmic nickel-binding protein nikA2 (TC 3.A.1.5.3); nikB (Spea_3643): Nickel transport system permease protein nikB2 (TC 3.A.1.5.3); nikC (Spea_3642): Nickel transport system permease protein nikC2 (TC 3.A.1.5.3); nikD (Spea_3641): Nickel transport system ATP-binding protein nikD2 (TC 3.A.1.5.2); nikE (Spea_3640): Nickel transport system ATP-binding protein nikE2 (TC 3.A.1.5.2).
